Ethacrynic Acid Action Pathway
Source: PathBank, through Pathway Commons. Organism: Homo sapiens.
Pathway Commons derived these pairs by rule from the database's reactions. Any PMIDs belong to those reactions, and may not test the pair.

Binary relations derived from the pathway's reactions:
Each of ATP1A1, ATP1A2, ATP1A3, ATP1A4, ATP1B1, ATP1B2, ATP1B3 catalyses a step that precedes the step catalysed by SCN5A, SCNN1A, SCNN1B, SCNN1D, SCNN1G [PMID 1309946, 1325650, 2430951, 2477373, 2559024, 2838329 and 51 more]; SLC12A1 [PMID 2430951, 2477373, 2559024, 2838329, 7629105, 8640224 and 17 more]; SLC12A3 [PMID 2430951, 2477373, 2559024, 2838329, 8528245, 8670281 and 16 more]; SLC12A6 [PMID 2430951, 2477373, 2559024, 2838329, 8663127, 8798450 and 20 more]; SLC1A1 [PMID 2430951, 2477373, 2559024, 2838329, 7521911, 7791878 and 22 more]; SLC38A4 [PMID 1348489, 1376926, 7534987, 8833915, 8954799, 9159180 and 12 more]; SLC3A2 [PMID 1348489, 1376926, 2430951, 2477373, 2559024, 2838329 and 31 more]; SLC6A20 [PMID 2430951, 2477373, 2559024, 2838329, 8798450, 8833915 and 16 more]; SLC7A6 [PMID 2430951, 2477373, 2559024, 2838329, 8798450, 8833915 and 16 more]; SLC7A7 [PMID 2430951, 2477373, 2559024, 2838329, 8798450, 8833915 and 19 more]; SNTA1, SNTB1, SNTB2.
CLCNKA catalyses a step that precedes the step catalysed by SLC12A1 [PMID 1315307, 1321750, 1379744, 1664410, 1849271, 2155780 and 51 more]; SLC12A3 [PMID 1315307, 1321750, 1379744, 1664410, 1849271, 2155780 and 51 more]; SLC6A20.
CLIC2 catalyses a step that precedes the step catalysed by SLC12A1, SLC12A3, SLC6A20.
FXYD2 catalyses a step that precedes the step catalysed by SCN5A, SCNN1A, SCNN1B, SCNN1D, SCNN1G [PMID 1309946, 1325650, 2430951, 2477373, 2559024, 2838329 and 51 more]; SLC12A1 [PMID 2430951, 2477373, 2559024, 2838329, 7629105, 8640224 and 11 more]; SLC12A3 [PMID 2430951, 2477373, 2559024, 2838329, 8528245, 8798450 and 11 more]; SLC12A6 [PMID 2430951, 2477373, 2559024, 2838329, 8663127, 8798450 and 13 more]; SLC1A1 [PMID 2430951, 2477373, 2559024, 2838329, 7521911, 7791878 and 18 more]; SLC38A4, SNTA1, SNTB1, SNTB2; SLC3A2, SLC7A7 [PMID 2430951, 2477373, 2559024, 2838329, 8798450, 8918259 and 13 more]; SLC6A20 [PMID 2430951, 2477373, 2559024, 2838329, 8798450, 8918259 and 9 more]; SLC7A6 [PMID 2430951, 2477373, 2559024, 2838329, 8798450, 8918259 and 9 more].
HCN4 catalyses a step that precedes the step catalysed by SCN5A, SCNN1A, SCNN1B, SCNN1D, SCNN1G, SLC12A3, SLC12A6, SLC1A1, SLC38A4, SLC3A2, SLC6A20, SLC7A6, SLC7A7, SNTA1, SNTB1, SNTB2; SLC12A1 [PMID 7629105, 8640224, 9023774, 9230439, 9355073, 9452476 and 55 more].
Each of SCN5A, SCNN1A, SCNN1B, SCNN1D, SCNN1G catalyses a step that precedes the step catalysed by ATP1A1, ATP1A2, ATP1A3, ATP1A4, ATP1B1, ATP1B2, ATP1B3, FXYD2 [PMID 1309946, 1325650, 2430951, 2477373, 2559024, 2838329 and 51 more]; HCN4.
SLC12A1 catalyses a step that precedes the step catalysed by ATP1A1, ATP1A2, ATP1A3, ATP1A4, ATP1B1, ATP1B2, ATP1B3 [PMID 2430951, 2477373, 2559024, 2838329, 7629105, 8640224 and 15 more]; CLCNKA [PMID 1315307, 1321750, 1379744, 1664410, 1849271, 2155780 and 49 more]; CLIC2; FXYD2 [PMID 2430951, 2477373, 2559024, 2838329, 7629105, 8640224 and 9 more]; HCN4 [PMID 7629105, 8640224, 9023774, 9230439, 9452476, 9831708 and 53 more]; SLC12A6 [PMID 7629105, 8640224, 8663127, 10187864, 10347194, 10600773 and 7 more].
SLC12A3 catalyses a step that precedes the step catalysed by ATP1A1, ATP1A2, ATP1A3, ATP1A4, ATP1B1, ATP1B2, ATP1B3 [PMID 2430951, 2477373, 2559024, 2838329, 8528245, 8670281 and 14 more]; CLCNKA [PMID 1315307, 1321750, 1379744, 1664410, 1849271, 2155780 and 49 more]; CLIC2, HCN4; FXYD2 [PMID 2430951, 2477373, 2559024, 2838329, 8528245, 8798450 and 9 more]; SLC12A6 [PMID 8528245, 8663127, 8670281, 8812482, 10187864, 10347194 and 7 more].
SLC12A6 catalyses a step that precedes the step catalysed by ATP1A1, ATP1A2, ATP1A3, ATP1A4, ATP1B1, ATP1B2, ATP1B3 [PMID 2430951, 2477373, 2559024, 2838329, 8663127, 8798450 and 19 more]; FXYD2 [PMID 2430951, 2477373, 2559024, 2838329, 8663127, 8798450 and 12 more]; HCN4; SLC12A1 [PMID 7629105, 8640224, 8663127, 9355073, 9585600, 10187864 and 8 more]; SLC12A3 [PMID 8528245, 8663127, 8670281, 8812482, 10187864, 10347194 and 8 more]; SLC6A20 [PMID 8663127, 10187864, 10347194, 10600773, 12657561, 12739168 and 6 more].
SLC1A1 catalyses a step that precedes the step catalysed by ATP1A1, ATP1A2, ATP1A3, ATP1A4, ATP1B1, ATP1B2, ATP1B3 [PMID 2430951, 2477373, 2559024, 2838329, 7521911, 7791878 and 19 more]; FXYD2 [PMID 2430951, 2477373, 2559024, 2838329, 7521911, 7791878 and 15 more]; HCN4.
SLC38A4 catalyses a step that precedes the step catalysed by ATP1A1, ATP1A2, ATP1A3, ATP1A4, ATP1B1, ATP1B2, ATP1B3 [PMID 1348489, 1376926, 7534987, 8833915, 8954799, 9159180 and 12 more]; FXYD2, HCN4.
SLC3A2 catalyses a step that precedes the step catalysed by ATP1A1, ATP1A2, ATP1A3, ATP1A4, ATP1B1, ATP1B2, ATP1B3 [PMID 1348489, 1376926, 2430951, 2477373, 2559024, 2838329 and 27 more]; FXYD2 [PMID 2430951, 2477373, 2559024, 2838329, 8798450, 8918259 and 9 more]; HCN4.
SLC6A20 catalyses a step that precedes the step catalysed by ATP1A1, ATP1A2, ATP1A3, ATP1A4, ATP1B1, ATP1B2, ATP1B3 [PMID 2430951, 2477373, 2559024, 2838329, 8798450, 8833915 and 15 more]; CLCNKA, CLIC2, HCN4; FXYD2 [PMID 2430951, 2477373, 2559024, 2838329, 8798450, 8918259 and 8 more]; SLC12A6 [PMID 8663127, 10187864, 10347194, 10600773, 12657561, 12739168 and 6 more].
SLC7A6 catalyses a step that precedes the step catalysed by ATP1A1, ATP1A2, ATP1A3, ATP1A4, ATP1B1, ATP1B2, ATP1B3 [PMID 2430951, 2477373, 2559024, 2838329, 8798450, 8833915 and 16 more]; FXYD2 [PMID 2430951, 2477373, 2559024, 2838329, 8798450, 8918259 and 9 more]; HCN4.
SLC7A7 catalyses a step that precedes the step catalysed by ATP1A1, ATP1A2, ATP1A3, ATP1A4, ATP1B1, ATP1B2, ATP1B3 [PMID 2430951, 2477373, 2559024, 2838329, 8798450, 8833915 and 15 more]; FXYD2 [PMID 2430951, 2477373, 2559024, 2838329, 8798450, 8918259 and 9 more]; HCN4.
Each of SNTA1, SNTB1, SNTB2 catalyses a step that precedes the step catalysed by ATP1A1, ATP1A2, ATP1A3, ATP1A4, ATP1B1, ATP1B2, ATP1B3, FXYD2, HCN4.
Each of ATP1A1, ATP1A2, ATP1A3, ATP1A4, ATP1B1, ATP1B2, ATP1B3 controls transport of the chemical sodium(1+) [PMID 2430951, 2477373, 2559024, 2838329, 8798450, 8918259 and 7 more]; potassium(1+) [PMID 2430951, 2477373, 2559024, 2838329, 8798450, 8833915 and 10 more].
CLCNKA controls transport of the chemical chloride [PMID 1315307, 1321750, 1379744, 1664410, 1849271, 2155780 and 47 more].
CLIC2 controls transport of the chemical chloride.
FXYD2 controls transport of the chemical potassium(1+), sodium(1+) [PMID 2430951, 2477373, 2559024, 2838329, 8798450, 8918259 and 7 more].
HCN4 controls transport of the chemical sodium(1+); potassium(1+) [PMID 9023774, 9230439, 9452476, 9831708, 10025409, 10219239 and 51 more].
Each of SCN5A, SCNN1A, SCNN1B, SCNN1D, SCNN1G controls transport of the chemical sodium(1+) [PMID 1309946, 1325650, 7720699, 8626462, 8987816, 9037075 and 38 more].
SLC12A1 controls transport of the chemical chloride, potassium(1+) [PMID 7629105, 8640224, 10617769, 12657561, 12739168]; sodium(1+) [PMID 7629105, 8640224].
SLC12A3 controls transport of the chemical chloride [PMID 8528245, 8670281, 8812482, 12739168]; sodium(1+) [PMID 8528245, 8812482].
SLC12A6 controls transport of the chemical chloride, potassium(1+) [PMID 8663127, 10187864, 10347194, 10600773, 12106695, 12368912 and 3 more].
SLC14A2 controls transport of the chemical urea [PMID 2490366, 7989337, 8063771, 8559252, 8647271, 8806637 and 14 more].
SLC1A1 controls transport of the chemical L-alpha-amino acid; sodium(1+) [PMID 7521911, 7791878, 7859077, 7914198, 9108121, 11242046 and 2 more].
SLC22A2 controls transport of the chemical organic cation.
SLC22A6 controls transport of the chemical etacrynic acid, organic anion.
SLC38A4 controls transport of the chemical L-alpha-amino acid, sodium(1+).
Each of SLC3A1, SLC7A9 controls transport of the chemical L-cysteine.
SLC3A2 controls transport of the chemical L-alpha-amino acid, amino acid; sodium(1+) [PMID 9878049, 10903140].
SLC4A1 controls transport of the chemical hydrogencarbonate [PMID 2594752, 3015590, 7506871, 7530501, 7683425, 7923606 and 11 more].
SLC6A20 controls transport of the chemical chloride [PMID 15632147, 18195088, 18400692, 19184091, 19657969]; proline; sodium(1+) [PMID 15632147].
Each of SLC7A5, SLC7A8 controls transport of the chemical amino acid.
Each of SLC7A6, SLC7A7 controls transport of the chemical L-alpha-amino acid; sodium(1+) [PMID 9878049, 10903140].
Each of SNTA1, SNTB1, SNTB2 controls transport of the chemical sodium(1+).
Found in complexes with one another: ATP1A1, ATP1A2, ATP1A3, ATP1A4, ATP1B1, ATP1B2, ATP1B3, FXYD2 [PMID 14681455, 18075585, 19542013, 21228272, 25772291, 35803952 and 1 more].
Found in complexes with one another: SLC3A2, SLC7A5 [PMID 9751058, 14681455, 30867591, 33758168].
Found in complexes with one another: SLC3A2, SLC7A6 [PMID 10903140, 11311135, 14681455, 23940088, 36830670].
Found in complexes with one another: SLC3A2, SLC7A7 [PMID 9878049, 11311135, 14681455, 23940088, 36830670].
Found in complexes with one another: SLC3A2, SLC7A8 [PMID 11507094, 14681455, 33758168, 36310334].
Found in complexes with one another: SCNN1A, SCNN1B, SCNN1D, SCNN1G [PMID 7499195, 12136275, 14681455, 15821171, 16423824, 21775436 and 1 more].
Found in complexes with one another: SLC3A1, SLC7A9 [PMID 14681455, 32494597, 32817565].

Genes (36): ATP1A1, ATP1A2, ATP1A3, ATP1A4, ATP1B1, ATP1B2, ATP1B3, CLCNKA, CLIC2, FXYD2, HCN4, SCN5A, SCNN1A, SCNN1B, SCNN1D, SCNN1G, SLC12A1, SLC12A3, SLC12A6, SLC14A2, SLC1A1, SLC22A2, SLC22A6, SLC38A4, SLC3A1, SLC3A2, SLC4A1, SLC6A20, SLC7A5, SLC7A6, SLC7A7, SLC7A8, SLC7A9, SNTA1, SNTB1, SNTB2
Small molecules (12): L-alpha-amino acid; L-cysteine; amino acid; chloride; etacrynic acid; hydrogencarbonate; organic anion; organic cation; potassium(1+); proline; sodium(1+); urea